pyruvate fermentation to lactate

Organism: Mycoplasma genitalium G37
Source: MgenCyc 16.0

Identifier: PWY_5481
Pathway class: Pathway
